Putrescine degradation in Salmonella arizonae (strain ATCC BAA-731 / CDC346-86 / RSK2980)

Class: Amine and polyamine degradation

Sub-pathway: 4-aminobutanal from putrescine (transaminase route)
Step 1 of 1: Putrescine aminotransferase, gene patA (SARI_04409), UniProt A9MPU4, EC 2.6.1.82, 2.6.1.29
  an alkane-alpha,omega-diamine + 2-oxoglutarate => an omega-aminoaldehyde + L-glutamate [RHEA:18217]
  putrescine + 2-oxoglutarate => 1-pyrroline + L-glutamate + H2O [RHEA:12268]
  cadaverine + 2-oxoglutarate => 5-aminopentanal + L-glutamate [RHEA:61624]
  Cofactors: pyridoxal 5'-phosphate
  Evidence for the pathway: by sequence model

Sub-pathway: 4-aminobutanoate from 4-aminobutanal
Step 1 of 1: Gamma-aminobutyraldehyde dehydrogenase, gene patD (SARI_01380), UniProt A9MQY3, EC 1.2.1.19, 1.2.1.-
  4-aminobutanal + NAD(+) + H2O => 4-aminobutanoate + NADH + 2 H(+) [RHEA:19105]
  5-aminopentanal + NAD(+) + H2O => 5-aminopentanoate + NADH + 2 H(+) [RHEA:61632]
  Evidence for the pathway: by sequence model
